SBML model, repository sybila/biodivine-boolean-models: Hamey2017 - Blood stem cell regulatory network (LMPP network)

Hamey2017 - Blood stem cell regulatory network (LMPP network)
This model is described in the article:
Reconstructing blood stem cell regulatory network models from single-cell molecular profiles
Fiona K. Hamey, Sonia Nestorowa, Sarah J. Kinston, David G. Kent, Nicola K. Wilson, and Berthold Göttgens
Proceedings of the National Academy of Sciences of the United States of America
Abstract:
Adult blood contains a mixture of mature cell types, each with specialized functions. Single hematopoietic stem cells (HSCs) have been functionally shown to generate all mature cell types for the lifetime of the organism. Differentiation of HSCs toward alternative lineages must be balanced at the population level by the fate decisions made by individual cells. Transcription factors play a key role in regulating these decisions and operate within organized regulatory programs that can be modeled as transcriptional regulatory networks. As dysregulation of single HSC fate decisions is linked to fatal malignancies such as leukemia, it is important to understand how these decisions are controlled on a cell-by-cell basis. Here we developed and applied a network inference method, exploiting the ability to infer dynamic information from single-cell snapshot expression data based on expression profiles of 48 genes in 2,167 blood stem and progenitor cells. This approach allowed us to infer transcriptional regulatory network models that recapitulated differentiation of HSCs into progenitor cell types, focusing on trajectories toward megakaryocyte–erythrocyte progenitors and lymphoid-primed multipotent progenitors. By comparing these two models, we identified and subsequently experimentally validated a difference in the regulation of nuclear factor, erythroid 2 (Nfe2) and core-binding factor, runt domain, alpha subunit 2, translocated to, 3 homolog (Cbfa2t3h) by the transcription factor Gata2. Our approach confirms known aspects of hematopoiesis, provides hypotheses about regulation of HSC differentiation, and is widely applicable to other hierarchical biological systems to uncover regulatory relationships.


Species
- Bptf: levels 0-1
- Cbfa2t3h: levels 0-1
- Erg: levels 0-1
- Ets1: levels 0-1
- Ets2: levels 0-1
- Etv6: levels 0-1
- Fli1: levels 0-1
- Gata1: levels 0-1
- Gata2: levels 0-1
- Gata3: levels 0-1
- Gfi1b: levels 0-1
- Hoxa5: levels 0-1
- Hoxa9: levels 0-1
- Hoxb4: levels 0-1
- Ikzf1: levels 0-1
- Ldb1: levels 0-1
- Lmo2: levels 0-1
- Lyl1: levels 0-1
- Meis1: levels 0-1
- Myb: levels 0-1
- Nfe2: levels 0-1
- Nkx2pt3: levels 0-1
- Notch: levels 0-1
- Pbx1: levels 0-1
- Prdm16: levels 0-1
- Runx1: levels 0-1
- Smarcc1: levels 0-1
- Tal1: levels 0-1
- Tcf7: levels 0-1

Logical rules
- Bptf: level 1 if Ikzf1 = 1 or Nfe2 = 1 or Lmo2 = 1 or Erg = 1 or Myb = 1 or Smarcc1 = 1; otherwise 0
   inputs: Erg (regulates), Ikzf1 (regulates), Lmo2 (regulates), Myb (regulates), Nfe2 (regulates), Smarcc1 (regulates)
- Cbfa2t3h: level 1 if Fli1 = 1 or Nfe2 = 1 or Meis1 = 1 or Ikzf1 = 1; otherwise 0
   inputs: Fli1 (regulates), Ikzf1 (regulates), Meis1 (regulates), Nfe2 (regulates)
- Erg: level 1 if Bptf = 1 or Meis1 = 1 or Fli1 = 1; otherwise 0
   inputs: Bptf (regulates), Fli1 (regulates), Meis1 (regulates)
- Ets1: level 1 if Ets1 = 1 and Notch = 1; otherwise 0
   inputs: Ets1 (regulates), Notch (regulates)
- Ets2: level 1 if Ets2 = 1; otherwise 0
   inputs: Ets2 (regulates)
- Etv6: level 1 if Fli1 = 1 or Meis1 = 1; otherwise 0
   inputs: Fli1 (regulates), Meis1 (regulates)
- Fli1: level 1 if Meis1 = 1 or Nfe2 = 1 or Runx1 = 1 or Erg = 1 or Cbfa2t3h = 1 or Smarcc1 = 1 or Etv6 = 1; otherwise 0
   inputs: Cbfa2t3h (regulates), Erg (regulates), Etv6 (regulates), Meis1 (regulates), Nfe2 (regulates), Runx1 (regulates), Smarcc1 (regulates)
- Gata1: level 1 if Smarcc1 = 1 and Fli1 = 0 or Tcf7 = 1 and Fli1 = 0 or Gfi1b = 1 and Fli1 = 0 or Gfi1b = 1 and Lyl1 = 0 or Tcf7 = 1 and Nkx2pt3 = 0 or Tcf7 = 1 and Lyl1 = 0 or Tcf7 = 1 and Hoxa9 = 1 or Gata2 = 1 and Fli1 = 0 or Myb = 1 and Fli1 = 0 or Tal1 = 1 and Fli1 = 0 or Hoxa5 = 1 and Fli1 = 0 or Cbfa2t3h = 1 and Fli1 = 0 or Gata2 = 1 and Lyl1 = 0 or Gfi1b = 1 and Tcf7 = 1 or Hoxa5 = 1 and Hoxa9 = 0 and Nkx2pt3 = 0 or Gfi1b = 1 and Hoxa9 = 0 and Nkx2pt3 = 0 or Hoxa5 = 1 and Erg = 0 and Nkx2pt3 = 0 or Myb = 1 and Erg = 0 and Hoxa9 = 0 or Smarcc1 = 1 and Hoxa9 = 0 and Lyl1 = 0 or Hoxa5 = 1 and Erg = 0 and Hoxa9 = 0 or Cbfa2t3h = 1 and Erg = 0 and Hoxa9 = 0 or Tal1 = 1 and Erg = 0 and Hoxa9 = 0 or Hoxa5 = 1 and Myb = 1 and Hoxa9 = 0 or Gata2 = 1 and Erg = 0 and Hoxa9 = 0 or Smarcc1 = 1 and Erg = 0 and Lyl1 = 0 or Hoxa5 = 1 and Lyl1 = 0 and Nkx2pt3 = 0 or Myb = 1 and Lyl1 = 0 and Nkx2pt3 = 0 or Smarcc1 = 1 and Lyl1 = 0 and Nkx2pt3 = 0 or Hoxa5 = 1 and Erg = 0 and Lyl1 = 0 or Myb = 1 and Erg = 0 and Lyl1 = 0 or Tal1 = 1 and Lyl1 = 0 and Nkx2pt3 = 0 or Cbfa2t3h = 1 and Lyl1 = 0 and Nkx2pt3 = 0 or Cbfa2t3h = 1 and Erg = 0 and Lyl1 = 0 or Hoxa5 = 1 and Hoxa9 = 0 and Lyl1 = 0 or Smarcc1 = 1 and Hoxa9 = 0 and Erg = 0 or Gfi1b = 1 and Hoxa5 = 1 and Erg = 0 or Tal1 = 1 and Erg = 0 and Lyl1 = 0 or Cbfa2t3h = 1 and Hoxa9 = 0 and Lyl1 = 0 or Tal1 = 1 and Hoxa9 = 0 and Lyl1 = 0; otherwise 0
   inputs: Cbfa2t3h (regulates), Erg (regulates), Fli1 (regulates), Gata2 (regulates), Gfi1b (regulates), Hoxa5 (regulates), Hoxa9 (regulates), Lyl1 (regulates), Myb (regulates), Nkx2pt3 (regulates), Smarcc1 (regulates), Tal1 (regulates), Tcf7 (regulates)
- Gata2: level 1 if Gata2 = 1; otherwise 0
   inputs: Gata2 (regulates)
- Gata3: level 1 if Tal1 = 1 and Gata3 = 1; otherwise 0
   inputs: Gata3 (regulates), Tal1 (regulates)
- Gfi1b: level 1 if Gata2 = 1 and Gfi1b = 1 and Notch = 0; otherwise 0
   inputs: Gata2 (regulates), Gfi1b (regulates), Notch (regulates)
- Hoxa5: level 1 if Prdm16 = 1 and Tcf7 = 1; otherwise 0
   inputs: Prdm16 (regulates), Tcf7 (regulates)
- Hoxa9: level 1 if Meis1 = 1 or Ikzf1 = 1 or Nkx2pt3 = 1 or Ets1 = 1 or Lyl1 = 1 or Hoxa5 = 1; otherwise 0
   inputs: Ets1 (regulates), Hoxa5 (regulates), Ikzf1 (regulates), Lyl1 (regulates), Meis1 (regulates), Nkx2pt3 (regulates)
- Hoxb4: level 1 if Tcf7 = 1; otherwise 0
   inputs: Tcf7 (regulates)
- Ikzf1: level 1 if Bptf = 1 or Hoxa9 = 1 or Smarcc1 = 1 or Myb = 1 or Cbfa2t3h = 1; otherwise 0
   inputs: Bptf (regulates), Cbfa2t3h (regulates), Hoxa9 (regulates), Myb (regulates), Smarcc1 (regulates)
- Ldb1: level 1 if Ikzf1 = 1 or Lmo2 = 1 or Myb = 1 or Smarcc1 = 1; otherwise 0
   inputs: Ikzf1 (regulates), Lmo2 (regulates), Myb (regulates), Smarcc1 (regulates)
- Lmo2: level 1 if Bptf = 1 or Meis1 = 1 or Nfe2 = 1 or Lyl1 = 1 or Notch = 1 or Ldb1 = 1 or Tal1 = 1 or Nkx2pt3 = 1; otherwise 0
   inputs: Bptf (regulates), Ldb1 (regulates), Lyl1 (regulates), Meis1 (regulates), Nfe2 (regulates), Nkx2pt3 (regulates), Notch (regulates), Tal1 (regulates)
- Lyl1: level 1 if Nfe2 = 1 or Lmo2 = 1 or Erg = 1 or Smarcc1 = 1 or Hoxa9 = 1 or Myb = 1; otherwise 0
   inputs: Erg (regulates), Hoxa9 (regulates), Lmo2 (regulates), Myb (regulates), Nfe2 (regulates), Smarcc1 (regulates)
- Meis1: level 1 if Lmo2 = 1 or Nfe2 = 1 or Fli1 = 1 or Nkx2pt3 = 1 or Runx1 = 1 or Erg = 1 or Hoxa9 = 1 or Cbfa2t3h = 1 or Etv6 = 1; otherwise 0
   inputs: Cbfa2t3h (regulates), Erg (regulates), Etv6 (regulates), Fli1 (regulates), Hoxa9 (regulates), Lmo2 (regulates), Nfe2 (regulates), Nkx2pt3 (regulates), Runx1 (regulates)
- Myb: level 1 if Myb = 1 and Gata3 = 0 or Myb = 1 and Prdm16 = 0 or Ldb1 = 1 and Gata3 = 0 or Ldb1 = 1 and Prdm16 = 0; otherwise 0
   inputs: Gata3 (regulates), Ldb1 (regulates), Myb (regulates), Prdm16 (regulates)
- Nfe2: level 1 if Bptf = 1 or Fli1 = 1 or Lmo2 = 1 or Meis1 = 1 or Cbfa2t3h = 1 or Lyl1 = 1 or Myb = 1; otherwise 0
   inputs: Bptf (regulates), Cbfa2t3h (regulates), Fli1 (regulates), Lmo2 (regulates), Lyl1 (regulates), Meis1 (regulates), Myb (regulates)
- Nkx2pt3: level 1 if Lmo2 = 1 or Meis1 = 1 or Hoxa9 = 1 or Lyl1 = 1; otherwise 0
   inputs: Hoxa9 (regulates), Lmo2 (regulates), Lyl1 (regulates), Meis1 (regulates)
- Notch: level 1 if Lmo2 = 1 and Gata2 = 0 or Lmo2 = 1 and Gfi1b = 0; otherwise 0
   inputs: Gata2 (regulates), Gfi1b (regulates), Lmo2 (regulates)
- Pbx1: level 1 if Gata2 = 1 or Runx1 = 1; otherwise 0
   inputs: Gata2 (regulates), Runx1 (regulates)
- Prdm16: level 1 if Hoxa5 = 1 and Myb = 0; otherwise 0
   inputs: Hoxa5 (regulates), Myb (regulates)
- Runx1: level 1 if Fli1 = 1 or Meis1 = 1; otherwise 0
   inputs: Fli1 (regulates), Meis1 (regulates)
- Smarcc1: level 1 if Ikzf1 = 1 or Fli1 = 1 or Bptf = 1 or Lyl1 = 1 or Etv6 = 1 or Ldb1 = 1 or Myb = 1 or Ets2 = 1; otherwise 0
   inputs: Bptf (regulates), Ets2 (regulates), Etv6 (regulates), Fli1 (regulates), Ikzf1 (regulates), Ldb1 (regulates), Lyl1 (regulates), Myb (regulates)
- Tal1: level 1 if Gata2 = 1 or Tal1 = 1; otherwise 0
   inputs: Gata2 (regulates), Tal1 (regulates)
- Tcf7: level 1 if Hoxb4 = 1 and Ikzf1 = 0 or Hoxa5 = 1 and Ikzf1 = 0 or Gata1 = 1 and Ikzf1 = 0 or Notch = 1 and Ikzf1 = 0 or Nkx2pt3 = 1 and Ikzf1 = 0 or Ets1 = 1 and Ikzf1 = 0 or Runx1 = 1 and Ikzf1 = 0 or Gata3 = 1 and Ikzf1 = 0; otherwise 0
   inputs: Ets1 (regulates), Gata1 (regulates), Gata3 (regulates), Hoxa5 (regulates), Hoxb4 (regulates), Ikzf1 (regulates), Nkx2pt3 (regulates), Notch (regulates), Runx1 (regulates)